Cellular, molecular, metabolic and epigenetic approaches to studying trained immunity
Trained immunity — basic concepts and contributions to immunopathology. Jordi Ochando, et al. Nat Rev Nephrol. 2022 Oct 17 ;19(1):23-37. PMC9575643, F2

Different methodologies can be used to assess trained immunity in innate immune cells. Flow cytometry can be used to quantify the production of pro-inflammatory cytokines, such as tumour necrosis factor (TNF) and IL-6, in fixed and permeabilized innate immune cells after restimulation with lipopolysaccharide (LPS). Several studies have also used ELISA to measure the pro-inflammatory cytokine response (IL-6, TNF and IL-1β) of trained monocytes in vitro and in vivo,. In vitro, trained innate immune cells have higher basal and maximal mitochondrial activity, which can be assessed using colorimetric or fluorometric assays to provide insights into trained immunity. For example, cultured trained innate immune cells produce protons via the lactate pathway and the acidification of the culture medium can be assessed by measuring the extracellular acidification rate (ECAR) as an indicator of glycolysis, whereas the oxygen consumption rate (OCR) can be used as a measure of oxidative phosphorylation,. Seahorse XF analysers can be used to obtain an in-depth analysis of a variety of mitochondrial functions in single cells in vitro with relatively high throughput through the use of compounds that perturb the cellular bioenergetic profile. Specifically, the sequential addition of oligomycin (ATP synthase inhibitor), FCCP (mitochondrial uncoupler), and a combination of the complex I inhibitor (rotenone) and complex III inhibitor (antimycin A) provides information on three key parameters of mitochondrial activation — ATP turnover, proton leak and maximal respiration,. Finally, induction of trained immunity can also be investigated by evaluating chromatin remodelling, using tools such as chromatin immunoprecipitation (ChIP), assay for transposase-accessible chromatin using sequencing (ATAC-seq), cleavage under targets and release using nuclease (CUT&RUN) and cleavage under targets and tagmentation (CUT&Tag).

Automatic matches of the figure's words to Homo sapiens gene names (unchecked): TLR4, IL1B, TNF
